Organism: Mus musculus
Source: miRTarBase
Content: experimentally tested microRNA to target interactions; genes are those of the organism named

Weak evidence from HITS-CLIP聽, PMID 24038734 (1):
- Baz2a (bromodomain adjacent to zinc finger domain, 2A)

microRNA: hsa-miR-3189-5p
